Ligand: Canrenone
Organism: Homo sapiens

Receptors in cell-cell communication lists:
GPER1 (G protein-coupled estrogen receptor 1): listed by MetaLinksDB; metabolite binding; score 944